VEGFR2/NAADP/TPC2/Ca2+signaling pathway in the control of VEGF-induced angiogenic responses
VEGF-induced neoangiogenesis is mediated by NAADP and two-pore channel-2–dependent Ca2+ signaling. Annarita Favia, et al. Proc Natl Acad Sci U S A. 2014 Nov 4;111(44):E4706-E4715. PMC4226099, F8

Schematic representation of VEGFR2/NAADP/TPC2/Ca2+signaling pathway in the control of VEGF-induced angiogenic responses.

Possible Homo sapiens genes, matched automatically to the figure's text: AIMP2
